Organism: Homo sapiens

Complexes listed under this subunit:
1. [this subunit] x2 [PDB; PDB:6qlz, PDB:2yhn]

Subunit: MYLIP